One subsystem of iND750, a genome-scale metabolic model of Saccharomyces cerevisiae S288C: 2 reactions.

reaction | equation | compartment | EC | gene rule | PMID
ATP maintenance requirement | ATP + H2O → ADP + H+ + Phosphate | cytosol | 3.6.1.5, 3.6.3.34, 3.6.3.20, 3.6.3.53, 3.6.3.8, 3.6.3.32, 3.6.4.12, 3.6.3.48, 3.6.3.40, 3.6.3.9, 3.6.3.23, 3.6.3.22, 3.6.3.54, 3.6.3.1, 3.6.1.8, 3.6.3.29, 3.6.3.17, 3.6.3.50, 3.6.3.39, 3.6.3.19, 3.6.3.4, 3.6.3.35, 3.6.3.16, 3.6.4.4, 3.6.3.37, 3.6.4.8, 3.6.3.31, 3.6.3.6, 3.6.4.5, 3.6.3.52, 3.6.3.2, 3.6.3.14, 3.6.3.51, 3.6.3.25, 3.6.3.38, 3.6.3.33, 3.6.3.43, 3.6.4.10, 3.6.4.13, 3.6.3.3, 3.6.3.10, 3.6.3.24, 3.6.3.44, 3.6.3.15, 3.6.3.5, 3.6.1.3, 3.6.1.15, 3.6.4.2, 3.6.4.3, 3.6.3.42, 3.6.3.11, 3.6.3.28, 3.6.3.30, 3.6.4.1, 3.6.4.11, 3.6.3.47, 3.6.4.6, 3.6.3.36, 3.6.3.21, 3.6.3.12, 3.6.3.18, 3.6.3.26, 3.6.3.27, 3.6.3.7, 3.6.4.9, 3.6.4.7, 3.6.3.46, 3.6.3.41, 3.6.3.49 | - | -
Biomass SC4 bal | 1.1348 1 3 beta D Glucan + 0.4588 L-Alanine + 0.046 AMP + 0.1607 L-Arginine + 0.1017 L-Asparagine + 0.2975 L-Aspartate + 59.276 ATP + 0.0447 CMP + 0.0066 L-Cysteine + 0.0036 DAMP + 0.0024 DCMP + 0.0024 DGMP + 0.0036 DTMP + 0.0007 Ergosterol + 0.1054 L-Glutamine + 0.3018 L-Glutamate + 0.2904 Glycine + 0.5185 Glycogen + 0.046 GMP + 59.276 H2O + 0.0663 L-Histidine + 0.1927 L-Isoleucine + 0.2964 L-Leucine + 0.2862 L-Lysine + 0.8079 Mannan + 0.0507 L-Methionine + 6e-06 Phosphatidate yeast specific + 6e-05 Phosphatidylcholine yeast specific + 4.5e-05 Phosphatidylethanolamine yeast specific + 0.1339 L-Phenylalanine + 0.1647 L-Proline + 1.7e-05 Phosphatidylserine yeast specific + 5.3e-05 Phosphatidyl 1D myo inositol yeast specific + 0.1854 L-Serine + 0.02 Sulfate + 0.1914 L-Threonine + 0.0234 Trehalose + 6.6e-05 Triglyceride yeast specific + 0.0284 L-Tryptophan + 0.102 L-Tyrosine + 0.0599 UMP + 0.2646 L-Valine + 0.0015 Zymosterol → 59.276 ADP + 58.7162 H+ + 59.305 Phosphate | cytosol | - | - | -

Subsystem: Biomass and maintenance functions